Major cell death pathways: Apoptosis, autophagy, and necroptosis
Autophagy: A Potential Therapeutic Target of Polyphenols in Hepatocellular Carcinoma. Chandramohan Kiruthiga, et al. Cancers (Basel). 2020 Mar;12(3):562. PMC7139730, F1

The major cell death pathways: Apoptosis, autophagy, and necroptosis. Apoptosis: DNA injury, stress, toxic accumulation, and nutrient or growth factor deficiency may result in the disruption of mitochondrial membrane integrity to induce the release of cytochrome c from the mitochondria intermembrane space, where a number of Bcl-2 family proteins, such as Bcl-2, Bcl-2-like protein 4 (Bax), Bcl-2 homologous antagonist/killer (Bak), and Bcl-xL, regulate cytochrome c release. Further, cytochrome c can associate with Apaf-1 and caspase-9 to activate caspase-3 and induce apoptosis in the intrinsic pathway. The binding of FasL or TNF-α or TRAIL to their respective receptors will convert procaspase-8 by autohydrolysis into caspase-8. The triggered caspase-8 activates caspase-3, followed by apoptosis in the extrinsic pathway. Autophagy: This process is achieved by induction, development of phagophore and lysosome fusion for degradation. Receptor tyrosine kinases (RTKs) stimulate the PI3K/Akt, which regulates mammalian target of rapamycin complex 1 (mTORC1), which is negatively regulated by 5’-AMP-activated protein kinase (AMPK). The activated AMPK and inhibited mTORC1 leads to activation of unc-51-like kinase 1/2 (ULK1/2) complex, essential for the initiation of autophagy. Beclin-1 complex initiates membrane isolation accompanied by two ubiquitin-like protein-conjugated systems, such as autophagy-related protein 12 (Atg12) and light chain 3 (LC3) systems, involved in autophagosome formation, culminating in lysosome fusion with autophagosome to hydrolyze all unnecessary cellular substances. Necroptosis: The TNF tumor necrosis factor receptor (TNFR) signaling system stimulates the complex consisting of TNFR1-associated death domain protein, FAS-associated death domain protein, receptor-interacting serine/threonine-protein kinase 1 (RIPK1) involved in high-level RIPK3 transition, and mixed lineage kinase-like protein development, resulting in necrosome formation and disruption to the membrane and necroptosis.

Possible Homo sapiens genes, matched automatically to the figure's text: TNF, TRADD, FADD, RIPK3, MLKL, ATG12, APAF1
